EC 4.4.1.14: 1-aminocyclopropane-1-carboxylate synthase (BRENDA) (part 1 of 4)
Reaction: S-adenosyl-L-methionine = 1-aminocyclopropane-1-carboxylate + methylthioadenosine
Class: Lyases > Carbon-sulfur lyases > Carbon-sulfur lyases (only sub-subclass identified to date)
Synonyms: 1-aminocyclopropane carboxylic acid synthase, 1-aminocyclopropane-1-carboxylate synthase, 1-aminocyclopropane-1-carboxylate synthase 4, 1-aminocyclopropane-1-carboxylate synthase 6, 1-aminocyclopropane-1-carboxylate synthetase, 1-aminocyclopropane-1-carboxylic acid synthase, ACACS2 gene, ACC synthase, ACS, ACS-1, ACS1, ACS2, ACS3, ACS4, ACS5, ACS6, ACS7, ACS9, aminocyclopropane-1-carboxylate synthase, aminocyclopropane-2-carboxylic acid synthase, aminocyclopropanecarboxylate synthase, aminocyclopropanecarboxylic acid synthase, ASC, AtACS4 gene, Ca-ACS1, CyACS1, DC-ACS1, DC-ACS2, GhACS1, LE-ACS1A, LE-ACS2, LE-ACS3, LE-ACS4, LE-ACS6, LeACS2, MA-ACS4, OsACS1, PgACS1, PgACS2, PgACS3a, PgACS3b, PgACS4, PmACS2, PmACS3, PmACS4, Pp-ACS1, S-adenosyl-L-methionine methylethioadenosine-lyase, S-adenosyl-L-methionine methylthioadenosine-lyase, synthase, 1-aminocyclopropanecarboxylate, type 2 1-aminocyclopropane-1-carboxylate synthase, type-2 ACC synthase
KEGG pathways: Biosynthesis of secondary metabolites; Cysteine and methionine metabolism
MetaCyc pathways: L-methionine salvage cycle II (plants); ethene biosynthesis I (plants)

Protein in Solanum lycopersicum: tomato [Satoh 1988, Adams 1987, Miyazaki 1987, Khani-Oskouee 1987, Bleecker 1986, Ramalingam 1985, Acaster 1983, Kende 1981, Yu 1979, Boller 1979, Li 1996, Tarun 1998, Casas 1993, Van der Straeten 1989, Yip 1990, Li 1994, Zhou 1998]; studied in [Mattoo 1983, Nakatsuka 1998, Jakubowicz 2002, Huai 2001, Li 2005, Liu 2008, Ma 2016, Ayadi 2016]; isoenzyme ACS2 [Zhou 1999]; Mill. [Yoshida 2005]; ACS2 (P18485) [An 2006]; ACS3 (Q42881) (Mill. cv. Shugyoku; ACS3 (Q42881): Mill. cv. Shugyoku) [Yoshida 2006]; Q94LA1 (fragment; cultivar L4783) [Chang 2008]; ACS2 (P18485) (isoform ACS2) [Kamiyoshihara 2010]
Reaction and mechanism in Solanum lycopersicum: S-adenosyl-L-methionine = 1-aminocyclopropane-1-carboxylate + methylthioadenosine (stereochemistry) [Ramalingam 1985]
Natural substrates and products in Solanum lycopersicum: S-adenosyl-L-methionine -> 1-aminocyclopropane-1-carboxylate + methylthioadenosine (biosynthesis of ethylene: plant hormone) [Satoh 1988, Adams 1987, Yu 1979, Boller 1979, Li 1996, Tarun 1998, Casas 1993, Van der Straeten 1989, Yip 1990, Li 1994, Zhou 1998]; S-adenosyl-L-methionine -> 1-aminocyclopropane-1-carboxylate + methylthioadenosine [Jakubowicz 2002, Huai 2001, Zhou 1999]; ETOI family proteins specifically interact with and negatively regulate type 2 ACC synthase - Arabidopsis ETOI can regulate type 2 ACC synthase in a heterogous Lycopersicon esculentum [Yoshida 2005]; key enzyme in the regulation of ethylene biosynthesis in higher plants [Li 2005]; ACS6 is involved in system-1 ethylene production in preclimacteric fruit [Chang 2008]
Substrates and products in Solanum lycopersicum: S-adenosyl-L-methionine -> 1-aminocyclopropane-1-carboxylate + methylthioadenosine [Satoh 1988, Miyazaki 1987, Yu 1979, Li 2005, An 2006, Yoshida 2006, Chang 2008]; rigid specificity for (-)-S-adenosyl-L-methionine, only purine base adenosine and adenosine analogs in which N6 nitrogen is modified [Khani-Oskouee 1987, Yu 1979]; S-adenosyl-L-methionine => 1-aminocyclopropane-1-carboxylate + methylthioadenosine [Khani-Oskouee 1987, Tarun 1998]; not: S-adenosylhomocysteine [Yu 1979]
Cofactors in Solanum lycopersicum: pyridoxal 5'-phosphate [Satoh 1988, Adams 1987, Khani-Oskouee 1987, Yu 1979, Casas 1993, Van der Straeten 1989, Jakubowicz 2002, Huai 2001, Zhou 1999, Chang 2008]; pyridoxal 5'-phosphate (active site lysine binds pyridoxal 5'-phosphate) [Yip 1990]
Inhibitors (-) in Solanum lycopersicum: aminoethoxyvinylglycine [Satoh 1988, Adams 1987, Yu 1979, Jakubowicz 2002]; NaBH4 [Satoh 1988]; S-adenosyl-L-methionine [Satoh 1988, Van der Straeten 1989, Yip 1990]; aminooxyacetic acid [Adams 1987, Yu 1979, Boller 1979]; methoxyvinylglycine (slight) [Adams 1987]; S-adenosyl-L-methionine (inactivation during catalytic action, (+) and (+/-) isomer) [Adams 1987, Khani-Oskouee 1987]; sinefungin [Adams 1987, Miyazaki 1987]; methylthioadenosine (weak) [Miyazaki 1987]; putrescine [Miyazaki 1987]; spermidine [Miyazaki 1987]; spermine [Miyazaki 1987]; chlorpromazine and analogs [Mattoo 1983]; Trifluoperazine [Mattoo 1983]; CoCl2 [Boller 1979]; L-canaline [Boller 1979]; propyl 3,4,5-trihydroxybenzoate [Boller 1979]; 1-aminocyclopropane-1-carboxylate [Van der Straeten 1989]; L-vinylglyine [Jakubowicz 2002]; methoxyethoxyvinylglycine [Jakubowicz 2002]; rhizobitoxine [Jakubowicz 2002]; S-(3-deazaadenosyl)homocysteine [Jakubowicz 2002]; S-adenosyl-L-homocysteine [Jakubowicz 2002]; S-adenosyl-L-methionine (mechanism-based inactivation) [Jakubowicz 2002]; S-isobutyl-1-deazaadenosine [Jakubowicz 2002]; S-isobutyl-3-deazaadenosine [Jakubowicz 2002]; S-isobutyl-7-deazaadenosine [Jakubowicz 2002]; S-isobutyladenosine [Jakubowicz 2002]; sinefungin (naturally occuring antifungal antibiotic isolated from Streptomyces griseus) [Jakubowicz 2002]; ethylene (ACS6 is negatively regulated by endogenous and exogenous ethylene) [Chang 2008]; (2E,3E)-4-(2-aminoethoxy)-2-[([3-hydroxy-2-methyl-5[(phosphonooxy)methyl]pyridin-4-yl]methyl)imino] but-3-enoic acid (best inhibitor tested) [Ayadi 2016]; 2-amino-7-(4-methylphenyl)-7,8-dihydro-5(6H)-quinazolinone (uncompetitive) [Ayadi 2016]; 2-[(3-hydroxy-2-methyl-5-phosphonooxymethyl-pyridin-4-ylmethyl)-imino]-5-phosphonopent-3-enoic acid (strong binding capacity) [Ayadi 2016]
KM in Solanum lycopersicum: 0.038-0.167 mM for S-adenosyl-L-methionine (Km increases from pH 7.5 to 9.5) [Satoh 1988]; 0.02 mM for S-adenosyl-L-methionine [Adams 1987, Yu 1979, Casas 1993]; 0.02 mM for (-)-S-adenosyl-L-methionine [Khani-Oskouee 1987]; 0.04 mM for S-adenosyl-L-methionine [Khani-Oskouee 1987]; 0.12 mM for S-adenosyl-L-methionine [Zhou 1999]; 0.0315 mM for S-adenosyl-L-methionine (30°C, pH 8.5, wild-type enzyme) [Li 2005]; 0.0458 mM for S-adenosyl-L-methionine (30°C, pH 8.5, mutant enzyme Y151F) [Li 2005]; 0.168 mM for S-adenosyl-L-methionine (30°C, pH 8.5, mutant enzyme Y151G) [Li 2005]; 0.409 mM for S-adenosyl-L-methionine (30°C, pH 8.5, mutant enzyme Y151F/Y152F) [Li 2005]; 0.514 mM for S-adenosyl-L-methionine (30°C, pH 8.5, mutant enzyme Y152F) [Li 2005]
kcat in Solanum lycopersicum: 0.052-2.1 s-1 for S-adenosyl-L-methionine [Zhou 1999]; 9.79 s-1 for S-adenosyl-L-methionine [Zhou 1999]; 0.18 s-1 for S-adenosyl-L-methionine (30°C, pH 8.5, mutant enzyme Y151F/Y152F) [Li 2005]; 0.39 s-1 for S-adenosyl-L-methionine (30°C, pH 8.5, mutant enzyme Y152F) [Li 2005]; 1.3 s-1 for S-adenosyl-L-methionine (30°C, pH 8.5, mutant enzyme Y151G) [Li 2005]; 1.41 s-1 for S-adenosyl-L-methionine (30°C, pH 8.5, wild-type enzyme) [Li 2005]; 1.5 s-1 for S-adenosyl-L-methionine (30°C, pH 8.5, mutant enzyme Y151F) [Li 2005]
Specific activity in Solanum lycopersicum: 0.2 µmol/min/mg [Satoh 1988]
Function in Solanum lycopersicum: metabolism (phosphorylation/dephosphorylation of ACS2 regulates its turnover upstream of the ubiquitin-26S-proteasome degradation pathway. ACS2 is stabilized by phosphorylation and degraded after dephosphorylation. The amount of ACS2 affected by the protein kinase/phosphatase inhibitors significantly influences cellular ACS activity, 1-aminocyclopropane-1-carboxylic acid content, and ethylene production levels in tomato fruit tissue. Calcium-dependent protein kinase CDPK2, is one of the protein kinases that are able to phosphorylate ACS2 at residue S460. ACS2 is immediately phosphorylated after translation by CDPK and mitogen-activated protein kinase at different sites in response to wound signaling and almost all functional ACS2 molecules are phosphorylated in the cell. Phosphorylation at both sites is required for ACS2 stability) [Kamiyoshihara 2010]
Expression in Solanum lycopersicum: up-regulated (presence of oligogalacturonic acids upregulates expression of both ACC synthase ACS2 and ACC oxidase ACO1) [Ma 2016]
Localisation in Solanum lycopersicum: associated with particulate fraction [Boller 1979]; cytoplasm [Jakubowicz 2002]
Source tissue in Solanum lycopersicum: pericarp [Satoh 1988, Adams 1987, Khani-Oskouee 1987, Bleecker 1986, Ramalingam 1985, Boller 1979, Van der Straeten 1989, Chang 2008]; fruit [Acaster 1983, Mattoo 1983, Boller 1979, Nakatsuka 1998, Chang 2008, Kamiyoshihara 2010]; fruit (intact and wounded fruits of different ripening stages) [Kende 1981]; fruit (wounded fruits) [Yip 1990]; leaf [An 2006, Liu 2008]; fruit (immature green, mature green, turning, pink, red, full ripe) [Yoshida 2006]
Post-translational modification in Solanum lycopersicum: phosphoprotein (phosphorylation/dephosphorylation of ACS2 regulates its turnover upstream of the ubiquitin-26S-proteasome degradation pathway. ACS2 is stabilized by phosphorylation and degraded after dephosphorylation. The amount of ACS2 affected by the protein kinase/phosphatase inhibitors significantly influences cellular ACS activity, 1-aminocyclopropane-1-carboxylic acid content, and ethylene production levels in tomato fruit tissue. Calcium-dependent protein kinase CDPK2, is one of the protein kinases that are able to phosphorylate ACS2 at residue S460. ACS2 is immediately phosphorylated after translation by CDPK and mitogen-activated protein kinase at different sites in response to wound signaling and almost all functional ACS2 molecules are phosphorylated in the cell. Phosphorylation at both sites is required for ACS2 stability) [Kamiyoshihara 2010]; phosphoprotein (in presence of oligogalacturonic acids, formation of phosphorylated isoform ACS2 is observed) [Ma 2016]
Variants in Solanum lycopersicum: deletion of residues 2-12 from the non-conserved N-terminus leads to slight increase in activity in vitro [Li 1996]; deletion of 11 amino acids through Glu-23 from the N-terminus results in a substantial reduction of in vitro activity [Li 1996]; deletion of residues 3 through 27, from the N-terminus abolished enzyme activity completely [Li 1996]; deletion of the COOH terminus through Arg429 results in complete inactivation [Li 1994]; deleltion of 46-52 amino acids from the COOH terminus results in an nine times higher affinity for S-adenosylmehtionine [Li 1994]; R286A (almost complete loss of activity) [Jakubowicz 2002]; R286I (almost complete loss of activity) [Jakubowicz 2002]; R286L (low affinity for pyridoxal 5' phosphate and S-adenosylmethionine) [Jakubowicz 2002]; R286T (almost complete loss of activity) [Jakubowicz 2002]; R286V (almost complete loss of activity) [Jakubowicz 2002]; Y92F (partially active ACC synthase) [Jakubowicz 2002]; Y92H (no activity) [Jakubowicz 2002]; Y92L (no activity) [Jakubowicz 2002]; Y92W (partially active ACC synthase) [Jakubowicz 2002]; R286L (low affinity for both pyridoxal 5'-phosphate and S-adenosyl-L-methionine, 8000fold decrease in overall catalytic activity, i.e. kcat/Km) [Zhou 1999]; Y151F (activity is reduced by 27%) [Li 2005]; Y151F/Y152F (activity is reduced by 99%) [Li 2005]; Y151G (activity is reduced by 83%) [Li 2005]; Y152F (activity is reduced by 98%) [Li 2005]; Y152G (inactive mutant enzyme) [Li 2005]
Subunits in Solanum lycopersicum: monomer (1 * 50000, SDS-PAGE, gel filtration) [Bleecker 1986]; x * 53100-54800 [Jakubowicz 2002]
Molecular weight in Solanum lycopersicum: 50000 Da (SDS-PAGE) [Satoh 1988]; 57000 Da (gel filtration) [Adams 1987, Acaster 1983]; 50000 Da (two-dimensional gel electrophoresis, gel filtration) [Bleecker 1986]; 45000 Da (two-dimensional denaturing gel-electrophoresis) [Van der Straeten 1989]
pH optimum in Solanum lycopersicum: 9 [Satoh 1988]; 8.5 [Yu 1979]
pH range in Solanum lycopersicum: 7-10 [Satoh 1988]
Thermal stability in Solanum lycopersicum: 30 °C (stable, for at least 3 h) [Boller 1979]; 42 °C (50% loss of activity after 15 min) [Boller 1979]; 52 °C (97% loss of activity after 15 min) [Boller 1979]
Storage in Solanum lycopersicum: unstable even during storage at -20°C [Acaster 1983]; stable for at least 3 days, in ice [Boller 1979]
Crystal structure in Solanum lycopersicum: in complex with pyridoxal 5'-phosphate and aminoethoxyvinylglycine [Jakubowicz 2002]; vapor diffusion method, well buffer consists of 20 mM sodium cacodylate, pH 6.0, 200 mM Li2SO4 and 19-23% polyethylene glycol 3350, crystal structure of ACC synthase complexed with pyridoxal 5'-phosphate and aminoethoxyvinylglycine at 2.7 A resolution [Huai 2001]
Cloning in Solanum lycopersicum: expression in Escherichia coli [Li 1996, Li 1994, Zhou 1998, Kamiyoshihara 2010]; expression of the tomato isoenzyme Lw-ACS2 in Escherichia coli [Tarun 1998]; expression of C-terminal truncated ACCC synthase in Escherichia coli [Huai 2001]; expression of C-terminal deletion mutant in Escherichia coli [Zhou 1999]; overexpression of isoenzyme LeACS2 and five ACC synthase mutants (Y151F, Y151G, Y152F, Y152G and Y151F/Y152F) in Escherichia coli [Li 2005]; cloning of LE-ACS1A into the two-hybrid vector pACT2 in yeast [Yoshida 2006]; cloning of LE-ACS2 into the two-hybrid vector pACT2 in yeast [Yoshida 2006]; cloning of LE-ACS3 into the two-hybrid vector pACT2 in yeast, the C-terminus of LE-ACS3 is fused to the C-terminus of green fluorescent protein GFP and transformed into rice calli and Arabidopsis by Agrobacterium-mediated transformation [Yoshida 2006]; cloning of LE-ACS4 into the two-hybrid vector pACT2 in yeast [Yoshida 2006]; cloning of LE-ACS6 into the two-hybrid vector pACT2 in yeast [Yoshida 2006]
Purification in Solanum lycopersicum: partial [Satoh 1988, Adams 1987]; recombinant ACC synthase [Huai 2001, Zhou 1999]; isoenzyme LeACS2 and five ACC synthase mutants (Y151F, Y151G, Y152F, Y152G and Y151F/Y152F) in Escherichia coli [Li 2005]; by (NH4)2SO4 saturation [An 2006]
Application in Solanum lycopersicum: agriculture (UV-B radiation influences ethylene biosynthesis by changes in the expression of the ACC synthase) [An 2006]; agriculture (ethylene governs both development and stress responses throughout plant development, the mechanism by which plants regulate ethylene biosynthesis is unclear, ethylene overproducer 1 protein is a negative regulator of ethylene biosynthesis that inhibits the activity of 1-aminocyclopropane-1-carboxylate synthase and promotes its degradation by a proteasome dependent pathway) [Yoshida 2006]; agriculture (oligogalacturonic acids promote tomato fruit ripening by inducing ethylene synthesis through the regulation of isoform ACS2 at transcriptional and post-translational levels) [Ma 2016]
Names used in Solanum lycopersicum: ACC synthase [Jakubowicz 2002, Huai 2001, Zhou 1999, An 2006, Chang 2008]; ACS [Jakubowicz 2002, Huai 2001]; LE-ACS2 [Zhou 1999, Yoshida 2006]; type 2 1-aminocyclopropane-1-carboxylate synthase [Yoshida 2005]; LeACS2 [Li 2005]; 1-aminocyclopropane-1-carboxylate synthase [An 2006, Yoshida 2006]; S-adenosyl-L-methionine methylthioadenosine-lyase [An 2006, Yoshida 2006]; LE-ACS1A [Yoshida 2006]; LE-ACS3 [Yoshida 2006]; LE-ACS4 [Yoshida 2006]; LE-ACS6 [Yoshida 2006]; 1-aminocyclopropane carboxylic acid synthase [Liu 2008]; ACS2 [Liu 2008, Kamiyoshihara 2010]; 1-aminocyclopropane-1-carboxylate synthase 6 [Chang 2008]; ACS6 [Chang 2008]
Organism in Solanum lycopersicum: tomato [Mattoo 1983, Nakatsuka 1998]

Protein in Malus domestica: apple [Jakubowicz 2002, Feng 2000a]; studied in [Ko 2004, Feng 2000b, McCarthy 2001, Capitani 2003, Capitani 1999, Capitani 2005, Ayadi 2016]; ACS-1 (P37821), MdACS-5B (Q9MB64) (ACS-1 (P37821): cv. Tsugaru; MdACS-5B (Q9MB64): cv. Tsugaru) [Ban 2010]; ACS-3 (O24062), MdACS3c (Q1HAW0), MdACS3b (Q1HAW1) [Wang 2009]; ACS-1 (P37821) [Schaerer 2011]
Natural substrates and products in Malus domestica: S-adenosyl-L-methionine -> 1-aminocyclopropane-1-carboxylate + methylthioadenosine [Jakubowicz 2002, Feng 2000a, McCarthy 2001, Capitani 2003, Capitani 1999]; (R,S)-S-adenosyl-L-methionine -> vinylglycine + methylthioadenosine [Ko 2004]; (S,S)-S-adenosyl-L-methionine -> 1-aminocyclopropane-1-carboxylate + methylthioadenosine [Ko 2004]; L-alanine + pyridoxal 5'-phosphate -> pyruvate + pyridoxamine 5'-phosphate [Ko 2004]; S-methyl-L-methionine -> alpha-ketobutyrate + ammonia + dimethylsulfide [Ko 2004]; S-methyl-L-methionine + pyridoxal 5'-phosphate -> 4-dimethylsulfonium-2-oxobutyrate + pyridoxamine 5'-phosphate (transamination reaction) [Ko 2004]; vinylglycine -> alpha-ketobutyrate + ammonia [Ko 2004]; S-adenosyl-L-methionine -> 1-aminocyclopropane-1-carboxylate + methylthioadenosine (rate-determining step in the biosynthesis of ethylene) [Feng 2000b]
Substrates and products in Malus domestica: S-methyl-L-methionine -> alpha-ketobutyrate + ammonia + dimethylsulfide (beta,gamma elimination of dimethylsulfide to yield enzyme bound L-vinylglycine, which is subsequently converted to alpha-ketobutyrate and ammonia) [Ko 2004]; L-alanine + pyridoxal 5'-phosphate -> pyruvate + pyridoxamine 5'-phosphate [Feng 2000a]; L-arginine + pyridoxal 5'-phosphate -> 2-oxo-5-guanidinopentanoate + pyridoxamine 5'-phosphate [Feng 2000a]; L-aspartate + pyridoxal 5'-phosphate -> 2-oxo-succinate + pyridoxamine 5'-phosphate (very slow transamination activity) [Feng 2000a]; L-phenylalanine + pyridoxal 5'-phosphate -> 2-oxo-3-phenylpropanoate + pyridoxamine 5'-phosphate (slow transamination activity) [Feng 2000a]; vinylglycine -> alpha-ketobutyrate + ammonia [Feng 2000a]; L-vinylglycine -> alpha-ketobutyrate + ammonia [Feng 2000b, McCarthy 2001]; S-adenosyl-L-methionine -> 1-aminocyclopropane-1-carboxylate + methylthioadenosine [Feng 2000b]; (R,S)-S-adenosyl-L-methionine -> vinylglycine + methylthioadenosine [McCarthy 2001]; (S,S)-S-adenosyl-L-methionine -> 1-aminocyclopropane-1-carboxylate + methylthioadenosine [McCarthy 2001]; pyridoxal 5'-phosphate + alanine -> pyridoxamine 5'-phosphate + pyruvate [McCarthy 2001]; L-vinylglycine -> 2-oxobutanoate + NH4+ [Capitani 2005]
Cofactors in Malus domestica: pyridoxal 5'-phosphate [Jakubowicz 2002, Ko 2004, Feng 2000a, Feng 2000b, McCarthy 2001, Capitani 2003, Capitani 1999]; pyridoxal 5'-phosphate (the internal aldimine Schiff base linking the C4' atom of the pyridoxal 5'-phosphate cofactor and the side chain nitrogen of K273 in the N'-pyridoxyl-lysine-5'-monophosphate adduct coexists with a small portion, about 20%, of free K273) [Schaerer 2011]
Inhibitors (-) in Malus domestica: S-methyl-L-methionine (covalent inactivation after elimination of dimethylsulfide) [Ko 2004]; L-Vinylglycine (approx. 60% loss of activity after 5 min, approx. 90% loss of activity after 40 min, biphasic inativation, mechanism based inhibition) [Feng 2000b]; L-Vinylglycine (mechanism-based inactivation) [McCarthy 2001]; L-Vinylglycine [Capitani 2005]; (2E,3E)-4-(2-aminoethoxy)-2-[([3-hydroxy-2-methyl-5[(phosphonooxy)methyl]pyridin-4-yl]methyl)imino] but-3-enoic acid (best inhibitor tested) [Ayadi 2016]; 2-amino-7-(4-methylphenyl)-7,8-dihydro-5(6H)-quinazolinone (uncompetitive) [Ayadi 2016]; 2-[(3-hydroxy-2-methyl-5-phosphonooxymethyl-pyridin-4-ylmethyl)-imino]-5-phosphonopent-3-enoic acid (strong binding capacity) [Ayadi 2016]
KM in Malus domestica: 0.012 mM for (S,S)-S-adenosyl-L-methionine (alpha,gamma-elimination) [Ko 2004]; 0.037 mM for (R,S)-S-adenosyl-L-methionine (beta,gamma-elimination) [Ko 2004]; 1.4 mM for L-Vinylglycine (alpha-ketobutyrate production) [Ko 2004]; 4.1 mM for S-methyl-L-methionine (beta,gamma-elimination) [Ko 2004]; 35 mM for L-alanine (transamination) [Ko 2004, Feng 2000a]; 0.012 mM for S-adenosyl-L-methionine (elimination) [Feng 2000a]; 1.4 mM for L-Vinylglycine (deamination) [Feng 2000a]; 40 mM for L-arginine (transamination) [Feng 2000a]; 1.4 mM for L-Vinylglycine [Feng 2000b]; 0.026 mM for (S,S)-S-adenosylmethionine (alpha,gamma-elimination) [McCarthy 2001]; 0.037 mM for (R,S)-S-adenosylmethionine (beta,gamma-elimination) [McCarthy 2001]; 0.27 mM for L-Vinylglycine (deamination) [McCarthy 2001]; 37 mM for alanine (transamination) [McCarthy 2001]
kcat in Malus domestica: 0.0008 s-1 for S-methyl-L-methionine (transamination) [Ko 2004]; 0.0016 s-1 for S-methyl-L-methionine (inactivation) [Ko 2004]; 0.0025 s-1 for L-alanine (transamination) [Ko 2004]; 0.004 s-1 for L-Vinylglycine (inactivation) [Ko 2004]; 0.045 s-1 for S-methyl-L-methionine (beta,gamma-elimination) [Ko 2004]; 0.079 s-1 for (R,S)-S-adenosyl-L-methionine (beta,gamma-elimination) [Ko 2004]; 1.8 s-1 for L-Vinylglycine (alpha-ketobutyrate production) [Ko 2004]; 9.2 s-1 for (S,S)-S-adenosyl-L-methionine (alpha,gamma-elimination) [Ko 2004]; 0.0012 s-1 for L-arginine (transamination) [Feng 2000a]; 0.0029 s-1 for L-alanine (transamination) [Feng 2000a]; 1.8 s-1 for L-Vinylglycine (deamination) [Feng 2000a]; 9.2 s-1 for S-adenosyl-L-methionine (elimination) [Feng 2000a]; 1.8 s-1 for L-Vinylglycine [Feng 2000b]; 0.019 s-1 for alanine (transamination) [McCarthy 2001]; 0.079 s-1 for (R,S)-S-adenosylmethionine (beta,gamma-elimination) [McCarthy 2001]; 0.7-1 s-1 for L-Vinylglycine (deamination) [McCarthy 2001]; 0.71 s-1 for L-Vinylglycine (deamination) [McCarthy 2001]; 18 s-1 for (S,S)-S-adenosylmethionine (alpha,gamma-elimination) [McCarthy 2001]
Specific activity in Malus domestica: 6900 µmol/min/mg [Feng 2000b]
Expression in Malus domestica: expression in fruit skin 116 days after full bloom [Ban 2010]; expression in fruit skin 16 and 37 days after full bloom [Ban 2010]
Source tissue in Malus domestica: fruit [Ban 2010]; fruit (ripening-specific) [Wang 2009]
Variants in Malus domestica: R407L (20fold increase in Km for s-adenosyl-l-methionine) [Jakubowicz 2002]; Y233F (24fold increase in Km for s-adenosyl-L-methionine) [Jakubowicz 2002]; Y85A (inactive ACC synthase) [Jakubowicz 2002]; E47D (3.8% of wild-type ACC synthase activity) [McCarthy 2001]; E47Q (0.9% of wild-type ACC synthase activity) [McCarthy 2001]; K273A (no ACC synthase activity) [Capitani 1999]; Y233F (24fold increase in Km) [Capitani 1999]; Y85A (no ACC synthase activity) [Capitani 1999]; Y85F (partially active ACC synthase) [Capitani 1999]; Y85W (partially active ACC synthase) [Capitani 1999]; G289V (naturally occuring mutation, no activity) [Wang 2009]; A46V (modeling of the mutation, corresponding to A57V in Cucumis melo, which results in andromonoecious plants. The mutation changes the structure of the neighbouring active site residues only marginally. The mutation may cause an improper orientation of SAM in the active site) [Schaerer 2011]
Subunits in Malus domestica: dimer (2 * 52000, SDS-PAGE) [Capitani 1999]; x * 50000, two-dimensional electrophoresis [Wang 2009]
Molecular weight in Malus domestica: 52000 Da (2 * 52000, SDS-PAGE) [Capitani 1999]; 50000 Da (x * 50000, two-dimensional electrophoresis) [Wang 2009]
Storage in Malus domestica: 4°C, truncated ACC synthase, at least 6 months, no loss of activity [Feng 2000b]
Crystal structure in Malus domestica: crystal structure of ACC synthase in complex with the substrate analogue [2-(aminooxy)ethyl](5'deoxyadenosin-5'-yl)(methyl)sulfonium at 2.01 A resolution, crystals are obtained with the sitting drop method, 0.001 ml of protein solution, consisting of 20 mg/ml ACC synthase, 10 mM [2-(aminooxy)ethyl](5'deoxyadenosin-5'-yl)(methyl)sulfonium, 50 mM HEPES, pH 7.9, 0.01 mM pyridoxal 5'-phosphate, 1 mM dithiothreitol, is mixed with 0.001 ml of precipitating solution containing 30% 2-methyl-2-4-pentanediol and 50 mM MES, pH 6.5 [Capitani 2003]; crystal structure at 2.4 A resolution [Capitani 1999]; recombinant enzyme, cocrystals of the enzyme-L-vinylglycine complex are obtained by sitting drop method. The crystals belong to space group C2 with cell constants a = 103.3 A, b = 59.4 A, c = 79.0 A, beta = 124.2°. The crystal structure of the covalent adduct of the inactivated enzyme is determined at 2.25 A resolution [Capitani 2005]; to 1.35 A resolution. The internal aldimine Schiff base linking the C4' atom of the pyridoxal 5'-phosphate cofactor and the side chain nitrogen of K273 in the N'-pyridoxyl-lysine-5'-monophosphate adduct coexists with a small portion, about 20%, of free K273. Modeling of the mutation A46V, corresponding to A57V in Cucumis melo, which results in andromonoecious plants. The mutation changes the structure of the neighbouring active site residues only marginally. The mutation may cause an improper orientation of SAM in the active site [Schaerer 2011]
Cloning in Malus domestica: expression in Pichia pastoris [Feng 2000a]; overexpression of C-terminally truncated ACC synthase in Pichia pastoris [Feng 2000b]; expression of ACC synthase in Escherichia coli [McCarthy 2001]; expressed in Escherichia coli BL21(DE3) [Wang 2009]
Purification in Malus domestica: recombinant C-terminally truncated ACC synthase [Feng 2000a]; recombinant ACC synthase [Feng 2000b, McCarthy 2001, Capitani 1999]; recombinant truncated form of ACC synthase [Capitani 2003]
Names used in Malus domestica: ACC synthase [Jakubowicz 2002, Ko 2004, Feng 2000a, Feng 2000b, McCarthy 2001, Capitani 2003, Capitani 1999]; ACS [Jakubowicz 2002]; ACS-1 [Capitani 2005]; 1-aminocyclopropane-1-carboxylate synthase [Ban 2010, Wang 2009]; MdACS1 [Ban 2010]; MdACS5B [Ban 2010]; MdACS3 [Wang 2009]

References:
[Satoh 1988] Satoh, S.; Yang, S.F. S-Adenosylmethionine-dependent inactivation and radiolabeling of 1-aminocyclopropane-1-carboxylate synthase isolated from tomato fruits (1988), Plant Physiol., 88, 109-114.
[Adams 1987] Adams, D.O.; Yang, S.F. 1-Aminocyclopropane-1-carboxylate synthase (1987), Methods Enzymol., 143, 426-429.
[Miyazaki 1987] Miyazaki, J.H.; Yang, S.F. Inhibition of the methionine cycle enzymes (1987), Phytochemistry, 26, 2655-2660.
[Khani-Oskouee 1987] Khani-Oskouee, S.; Ramalingam, K.; Kalvin, D.; Woodard, R.W. Alternate substrates and inhibitors of 1-aminocyclopropane-1-carboxylic acid synthase (1987), Bioorg. Chem., 15, 92-99.
[Bleecker 1986] Bleecker, A.B.; Kenyon, W.H.; Somerville, S.C.; Kende, H. Use of monoclonal antibodies in the purification and characterization of 1-aminocyclopropane-1-carboxylate synthase, an enzyme in ehtylene biosynthesis (1986), Proc. Natl. Acad. Sci. USA, 83, 7755-7759.
[Ramalingam 1985] Ramalingam, K.; Lee, K.M.; Woodard, R.W.; Bleecker, A.B.; Kende, H. Stereochemical course of the reaction catalyzed by the pyridoxal phosphate-dependent enzyme 1-aminocyclopropane-1-carboxylate synthase (1985), Proc. Natl. Acad. Sci. USA, 82, 7820-7824.
[Acaster 1983] Acaster, M.A.; Kende, H. Properties and partial purification of 1-aminocyclopropane-1-carboxylate synthase (1983), Plant Physiol., 72, 139-145.
[Mattoo 1983] Mattoo, A.K.; Adams.D.O.; Patterson, G.W.; Lieberman, M. Inihibition of 1-aminocyclopropane-1-carboxylic acid synthase by phenotiazines (1983), Plant Sci. Lett., 28, 173-179.
[Kende 1981] Kende, H.; Boller, T. Wound ethylene and 1-aminocyclopropane-1-carboxylate synthase in ripening tomato fruit (1981), Planta, 151, 476-481.
[Yu 1979] Yu, Y.B.; Adams, D.O.; Yang, S.F. 1-Aminocyclopropanecarboxylate synthase, a key enzyme in ethylene biosynthesis (1979), Arch. Biochem. Biophys., 198, 280-286.
[Boller 1979] Boller, T.; Herner, R.C.; Kende, H. Assay for an enzymatic formation of an ethylene precursor, 1-aminocyclopropane-1-carboxylic acid (1979), Planta, 145, 293-303.
[Li 1996] Li, N.; Huxtable, S.; Yang, S.F.; Kung, S.D. Effects of N-terminal deletions on 1-aminocyclopropane-1-carboxylate synthase activity (1996), FEBS Lett., 378, 286-290.
[Tarun 1998] Tarun, A.S.; Lee, J.S.; Theologis, A. Random mutagenesis of 1-aminocyclopropane-1-carboxylate synthase: a key enzyme in ethylene biosynthesis (1998), Proc. Natl. Acad. Sci. USA, 95, 9796-9801.
[Casas 1993] Casas, J.L.; Barcia-Canovas, F.; Tudela, J.; Acosta, M. A kinetic study of simultaneous suicide inactivation and irreversible inhibition of an enzyme. Application to 1-aminocyclopropane-1-carboxylate (ACC) synthase inactivation by its substrate S-adenosylmethionine (1993), J. Enzyme Inhib., 7, 1-14.
[Van der Straeten 1989] Van der Straeten, D.; van Wiemeersch, L.; Goodman, H.M.; van Montagu, M. Purification and partial characterization of 1-aminocyclopropane-1-carboxylate synthase from tomato pericarp (1989), Eur. J. Biochem., 182, 639-647.
[Yip 1990] Yip, W.K.; Dong, J.G.; Kenny, J.W.; Thompson, G.A.; Yang, S.F. Characterization and sequencing of the active site of 1-aminocyclopropane-1-carboxylate synthase (1990), Proc. Natl. Acad. Sci. USA, 87, 7930-7934.
[Li 1994] Li, N.; Mattoo, A.K. Deletion of the carboxyl-terminal region of 1-aminocyclopropane-1-carboxylic acid synthase, a key protein in the biosynthesis of ethylene, results in catalytically hyperactive, monomeric enzyme (1994), J. Biol. Chem., 269, 6908-6917.
[Zhou 1998] Zhou, H.; Huxtable, S.; Xin, H.; Li, N. Enhanced high-level expression of soluble 1-aminocyclopropane-1-carboxylase synthase and rapid purification by expanded-bed adsorption (1998), Protein Expr. Purif., 14, 178-184.
[Nakatsuka 1998] Nakatsuka, A.; Murachi, S.; Okunishi, H.; Shiomi, S.; Nakano, R.; Kubo, Y.; Inaba, A. Differential expression and internal feedback regulation of 1-aminocyclopropane-1-carboxylate synthase, 1-aminocyclopropane-1-carboxylate oxidase, and ethylene receptor genes in tomato fruit during development and ripening (1998), Plant Physiol., 118, 1295-1305.
[Jakubowicz 2002] Jakubowicz, M. Structure, catalytic activity and evolutionary relationships of 1-aminocyclopropane-1-carboxylate synthase, the key enzyme of ethylene synthesis in higher plants (2002), Acta Biochim. Pol., 49, 757-774.
[Ko 2004] Ko, S.; Eliot, A.C.; Kirsch, J.F. S-methylmethionine is both a substrate and an inactivator of 1-aminocyclopropane-1-carboxylate synthase (2004), Arch. Biochem. Biophys., 421, 85-90.
[Feng 2000a] Feng, L.; Geck, M.K.; Eliot, A.C.; Kirsch, J.F. Aminotransferase activity and bioinformatic analysis of 1-aminocyclopropane-1-carboxylate synthase (2000), Biochemistry, 39, 15242-15249.
[Feng 2000b] Feng, L.; Kirsch, J.F. L-Vinylglycine is an alternative substrate as well as a mechanism-based inhibitor of 1-aminocyclopropane-1-carboxylate synthase (2000), Biochemistry, 39, 2436-2444.
[McCarthy 2001] McCarthy, D.L.; Capitani, G.; Feng, L.; Gruetter, M.G.; Kirsch, J.F. Glutamate 47 in 1-aminocyclopropane-1-carboxylate synthase is a major specificity determinant (2001), Biochemistry, 40, 12276-12284.
[Capitani 2003] Capitani, G.; Eliot, A.C.; Gut, H.; Khomutov, R.M.; Kirsch, J.F.; Grutter, M.G. Structure of 1-aminocyclopropane-1-carboxylate synthase in complex with an amino-oxy analogue of the substrate: implications for substrate binding (2003), Biochim. Biophys. Acta, 1647, 55-60.
[Huai 2001] Huai, Q.; Xia, Y.; Chen, Y.; Callahan, B.; Li, N.; Ke, H. Crystal structures of 1-aminocyclopropane-1-carboxylate (ACC) synthase in complex with aminoethoxyvinylglycine and pyridoxal-5'-phosphate provide new insight into catalytic mechanisms (2001), J. Biol. Chem., 276, 38210-38216.
[Capitani 1999] Capitani, G.; Hohenester, E.; Feng, L.; Storici, P.; Kirsch, J.F.; Jansonius, J.N. Structure of 1-aminocyclopropane-1-carboxylate synthase, a key enzyme in the biosynthesis of the plant hormone ethylene (1999), J. Mol. Biol., 294, 745-756.
[Zhou 1999] Zhou, H.; Wang, H.W.; Zhu, K.; Sui, S.F.; Xu, P.; Yang, S.F.; Li, N. The multiple roles of conserved arginine 286 of 1-aminocyclopropane-1-carboxylate synthase. Coenzyme binding, substrate binding, and beyond (1999), Plant Physiol., 121, 913-919.
[Yoshida 2005] Yoshida, H.; Nagata, M.; Saito, K.; Wang, K.L.; Ecker, J.R. Arabidopsis ETO1 specifically interacts with and negatively regulates type 2 1-aminocyclopropane-1-carboxylate synthases (2005), BMC Plant Biol., 5, 14.
[Capitani 2005] Capitani, G.; Tschopp, M.; Eliot, A.C.; Kirsch, J.F.; Grutter, M.G. Structure of ACC synthase inactivated by the mechanism-based inhibitor L-vinylglycine (2005), FEBS Lett., 579, 2458-2462.
[Li 2005] Li, J.F.; Qu, L.H.; Li, N. Tyr152 plays a central role in the catalysis of 1-aminocyclopropane-1-carboxylate synthase (2005), J. Exp. Bot., 56, 2203-2210.
[An 2006] An, L.; Xu, X.; Tang, H.; Zhang, M.; Hou, Z.; Liu, Y.; Zhao, Z.; Feng, H.; Xu, S.; Wang, X. Ethylene production and 1-aminocyclopropane-1-carboxylate (ACC) synthase gene expression in tomato (Lycopsicon esculentum Mill.) leaves under enhanced UV-B radiation (2006), J. Integr. Plant Biol., 48, 1190-1196.
[Yoshida 2006] Yoshida, H.; Wang, K.L.; Chang, C.M.; Mori, K.; Uchida, E.; Ecker, J.R. The ACC synthase TOE sequence is required for interaction with ETO1 family proteins and destabilization of target proteins (2006), Plant Mol. Biol., 62, 427-437.
[Liu 2008] Liu, K.; Shen, L.; Sheng, J. Improvement in cadmium tolerance of tomato seedlings with an antisense DNA for 1-aminocyclopropane-1-carboxylate synthase (2008), J. Plant Nutr., 31, 809-827.
[Chang 2008] Chang, S.; Lu, L.; Wang, N.N.; Charng, Y. Negative feedback regulation of system-1 ethylene production by the tomato 1-aminocyclopropane-1-carboxylate synthase 6 gene promoter (2008), Plant Sci., 175, 149-160.
[Ban 2010] Ban, Y.; Oyama-Okubo, N.; Honda, C.; Nakayama, M.; Moriguchi, T. Emitted and endogenous volatiles in 'Tsugaru' apple: The mechanism of ester and (E,E)-?-farnesene accumulation (2010), Food Chem., 118, 272-277.
[Wang 2009] Wang, A.; Yamakake, J.; Kudo, H.; Wakasa, Y.; Hatsuyama, Y.; Igarashi, M.; Kasai, A.; Li, T.; Harada, T. Null mutation of the MdACS3 gene, coding for a ripening-specific 1-aminocyclopropane-1-carboxylate synthase, leads to long shelf life in apple fruit (2009), Plant Physiol., 151, 391-399.
[Schaerer 2011] Schaerer, M.A.; Eliot, A.C.; Gruetter, M.G.; Capitani, G. Structural basis for reduced activity of 1-aminocyclopropane-1-carboxylate synthase affected by a mutation linked to andromonoecy (2011), FEBS Lett., 585, 111-114.
[Kamiyoshihara 2010] Kamiyoshihara, Y.; Iwata, M.; Fukaya, T.; Tatsuki, M.; Mori, H. Turnover of LeACS2, a wound-inducible 1-aminocyclopropane-1-carboxylic acid synthase in tomato, is regulated by phosphorylation/dephosphorylation (2010), Plant J., 64, 140-150.
[Ma 2016] Ma, Y.; Zhou, L.; Wang, Z.; Chen, J.; Qu, G. Oligogalacturonic acids promote tomato fruit ripening through the regulation of 1-aminocyclopropane-1-carboxylic acid synthesis at the transcriptional and post-translational levels (2016), BMC Plant Biol., 16, 13 .
[Ayadi 2016] Ayadi, N.; Aloui, S.; Shaiek, R.; Rokbani, O.; Raboudi, F.; Fattouch, S. In silico study of ethylene biosynthesis Seeking new effectors of ACC synthase and ACC oxidase (2016), Curr. Bioinform., 11, 346-356 .